Pathway: protein glycosylation
Organism: Sulfolobus acidocaldarius (strain ATCC 33909 / DSM 639 / JCM 8929 / NBRC 15157 / NCIMB 11770)

Class: Protein modification

Member: Archaeal glycosylation protein 16, gene agl16 (Saci_0807), UniProt Q4JAK2, EC 2.4.1.-
  Function: Glycosyltransferase catalyzing the last biosynthesis step of the N-glycan biosynthesis.
  Evidence for the pathway: experimental (PMID:23475978)
